An enzyme

## Reaction
* alpha-D-xylopyranose = alpha-D-xylulofuranose

## Reactions in KEGG
* alpha-D-Glucose <=> alpha-D-Fructofuranose (R00307)
* alpha-D-Glucose <=> D-Fructose (R00878)
* D-Xylose <=> D-Xylulose (R01432)
* alpha-D-Xylose <=> alpha-D-Xylulofuranose (R12986)

## Substrates
* alpha-D-xylopyranose

## Products
* alpha-D-xylulofuranose

## Pathways
* Pentose and glucuronate interconversions (map00040)
* Fructose and mannose metabolism (map00051)
* Metabolic pathways (map01100)

This enzyme is xylose isomerase.
EC 5.3.1.5
Class: Isomerases > Intramolecular oxidoreductases > Interconverting aldoses and ketoses, and related compounds
Systematic name: alpha-D-xylopyranose aldose-ketose-isomerase
Also called: D-xylose isomerase; D-xylose ketoisomerase; D-xylose ketol-isomerase; D-xylose aldose-ketose-isomerase

## Comment
* Contains two divalent metal ions, preferably magnesium, located at different metal-binding sites within the active site. The enzyme catalyses the interconversion of aldose and ketose sugars with broad substrate specificity. The enzyme binds the closed form of its sugar substrate (in the case of xylose and glucose, only the alpha anomer [4]) and catalyses ring opening to generate a form of open-chain conformation that is coordinated to one of the metal sites. Isomerization proceeds via a hydride-shift mechanism.

## Orthologs
* xylose isomerase (xylA, K01805): Arabidopsis AT5G57655; E. coli xylA

## History
* EC 5.3.1.5 created 1961 (EC 5.3.1.18 created 1972, part incorporated 1978), modified 2022

## References
* HOCHSTER RM and WATSON RW. Enzymatic isomerization of D-xylose to D-xylulose. Arch Biochem Biophys 48:120-9 (1954) PMID:13125579
* Slein MW. Xylose isomerase from Pasteurella pestis, strain A-1122. J Am Chem Soc 77:1663-1667 (1955)
* Yamanaka K. Purification, crystallization and properties of the D-xylose isomerase from Lactobacillus brevis. Biochim Biophys Acta 151:670-80 (1968) PMID:5646045
* Schray KJ and Rose IA. Anomeric specificity and mechanism of two pentose isomerases. Biochemistry 10:1058-62 (1971) PMID:5550812
* Carrell HL et al. X-ray analysis of D-xylose isomerase at 1.9 A: native enzyme in complex with substrate and with a mechanism-designed inactivator. Proc Natl Acad Sci U S A 86:4440-4 (1989) PMID:2734296
* Collyer CA and Blow DM. Observations of reaction intermediates and the mechanism of aldose-ketose interconversion by D-xylose isomerase. Proc Natl Acad Sci U S A 87:1362-6 (1990) PMID:2304904
* Whitlow M et al. A metal-mediated hydride shift mechanism for xylose isomerase based on the 1.6 A Streptomyces rubiginosus structures with xylitol and D-xylose. Proteins 9:153-73 (1991) PMID:2006134
* Allen KN et al. Role of the divalent metal ion in sugar binding, ring opening, and isomerization  by D-xylose isomerase: replacement of a catalytic metal by an amino acid. Biochemistry 33:1488-94 (1994) PMID:7906142
